MNXR95572: 1-octadec-9-enoyl-sn-glycerol 3-phosphateO-acyltransferase ((11Z)-C18:1) (ACP substrate)

Reaction: 1-octadec-9-enoyl-sn-glycerol 3-phosphate (MNXM145555) + Cis-octadec-11-enoyl-[acyl-carrier protein] (n-C18:1) (MNXM89950) = 1-(9Z)-octadecenoyl,2-(11Z)-octadecenoyl-sn-glycerol 3-phosphate (MNXM145697) + acyl carrier protein
Not balanced or not checked.
Compounds:
- 1-octadec-9-enoyl-sn-glycerol 3-phosphate (MNXM145555; biggM:1odec9eg3p)
- Cis-octadec-11-enoyl-[acyl-carrier protein] (n-C18:1) (MNXM89950; biggM:octeACP), C29H53N2O8PS*, charge -1, SMILES [*]OP(=O)([O-])OCC(C)(C)C(O)C(=O)NCCC(=O)NCCSC(=O)CCCCCCCCCCCCCCCC=C
- 1-(9Z)-octadecenoyl,2-(11Z)-octadecenoyl-sn-glycerol 3-phosphate (MNXM145697; biggM:pa1819Z18111Z)
- acyl carrier protein (named as in the source reaction)

The same reaction in each source database:
- BiGG AGPAT1819Z18111Zh (1-octadec-9-enoyl-sn-glycerol 3-phosphateO-acyltransferase ((11Z)-C18:1) (ACP substrate)): Acyl carrier protein + 1-(9Z)-octadecenoyl,2-(11Z)-octadecenoyl-sn-glycerol 3-phosphate = 1-octadec-9-enoyl-sn-glycerol 3-phosphate + Cis-octadec-11-enoyl-[acyl-carrier protein] (n-C18:1)
